PHF8: innate immunity interactions
Curated in InnateDB. Organism: Homo sapiens.

- CCNE1 interacts with PHF8 (physical association; CCNE1 dna). chromatin immunoprecipitation assay, epithelial cell, cervical cancer cell line, PMID 20622854
- CDC25A interacts with PHF8 (physical association; CDC25A dna). chromatin immunoprecipitation assay, epithelial cell, cervical cancer cell line, PMID 20622854
- Complex of 4 interactors (physical association). anti bait coimmunoprecipitation, epithelial cell, cervical cancer cell line, PMID 20622854; molecular sieving, PMID 20622854
- E2F1 interacts with PHF8 (physical association). chromatin immunoprecipitation assay, epithelial cell, cervical cancer cell line, PMID 20622854
- PHF8 interacts with RBL1 (physical association). chromatin immunoprecipitation assay, epithelial cell, cervical cancer cell line, PMID 20622854
- PHF8 interacts with RPS3 (physical association; RPS3 dna). chromatin immunoprecipitation array, epithelial cell, cervical cancer cell line, PMID 24852203